EC 2.5.1.94: adenosyl-chloride synthase (BRENDA)
Reaction: S-adenosyl-L-methionine + chloride = 5-deoxy-5-chloroadenosine + L-methionine
Class: Transferases > Transferring alkyl or aryl groups, other than methyl groups > Transferring alkyl or aryl groups, other than methyl groups (only sub-subclass identified to date)
Synonyms: 5'-chloro-5'-deoxyadenosine synthase, chlorinase, S-adenosyl-L-methionine-dependent chlorinase, SalL, SAM-dependent chlorinase
MetaCyc pathways: salinosporamide A biosynthesis

Deng, H.; McMahon, S.A.; Eustaquio, A.S.; Moore, B.S.; Naismith, J.H.; O'Hagan, D. Mechanistic insights into water activation in SAM hydroxide adenosyltransferase (duf-62) (2009), Chembiochem, 10, 2455-2459.
Organisms: Salinispora tropica
Substrates and products: S-adenosyl-L-methionine + chloride -> 5'-deoxy-5'-chloroadenosine + L-methionine (chlorinase catalyzes chloride ion SN2 substitution at the C5' of S-adenosyl-L-methionine to generate 5'-deoxy-5'-chloroadenosine)
Names used: chlorinase

Deng, H.; O'Hagan, D. The fluorinase, the chlorinase and the duf-62 enzymes (2008), Curr. Opin. Chem. Biol., 12, 582-592.
Organisms: Salinispora tropica
Substrates and products: although this enzyme utilises bromide and even iodide it does not fluorinate; S-adenosyl-L-methionine + chloride -> 5'-deoxy-5'-chloroadenosine + L-methionine
Function: malfunction (a chlorinase knockout mutated strain of Salinispora tropica is able to biosynthesis the fluorinated analogue of salinosporamide A, when the medium was supplemented with 5-deoxy-5-fluoroadenosine)
Variants: G131S (the mutation results in instability and arrested chlorination); Y70T (the mutation leads to a 1000fold loss of chlorination activity)
Subunits: homotrimer (x-ray crystallography)
Names used: chlorinase

Deng, H.; Cobb, S.L.; McEwan, A.R.; McGlinchey, R.P.; Naismith, J.H.; O’Hagan, D.; Robinson, D.A.; Spencer, J.B. The fluorinase from Streptomyces cattleya is also a chlorinase (2006), Angew. Chem., 45, 759-762.
Organisms: Streptomyces cattleya
Substrates and products: S-adenosyl-L-methionine + fluoride <=> 5'-deoxy-5'-fluoroadenosine + L-methionine
Names used: chlorinase

Eustaquio, A.S.; Pojer, F.; Noel, J.P.; Moore, B.S. Discovery and characterization of a marine bacterial SAM-dependent chlorinase (2008), Nat. Chem. Biol., 4, 69-74.
Organisms: Salinispora tropica CNB-440
Protein: salL (A4X3Q0)
Substrates and products: 5-deoxy-5'-chloroadenosine + L-methionine <=> S-adenosyl-L-methionine + chloride; the enzyme does not accept fluoride and 5-deoxy-5'-fluoroadenosine as substrates; S-adenosyl-L-methionine + bromide <=> 5'-deoxy-5'-bromoadenosine + L-methionine (the enzyme also accepts bromide as substrate (with 90% relative activity compared to chloride) but the brominase activity is probably not biologically relevant in this marine bacterium); S-adenosyl-L-methionine + chloride <=> 5'-deoxy-5'-chloroadenosine + L-methionine; S-adenosyl-L-methionine + iodide <=> 5'-deoxy-5'-iodoadenosine + L-methionine (the enzyme also accepts iodide as substrate (with 33% relative activity compared to chloride) but the iodinase activity is probably not biologically relevant in this marine bacterium)
KM: 0.0002 mM for 5'-chloro-5'-deoxyadenosine (in 50 mM phosphate buffer (pH 7.9) at 37°C); 0.001 mM for S-adenosyl-L-methionine (in 50 mM phosphate buffer (pH 7.9) at 37°C); 0.0046 mM for 5'-deoxy-5'-iodoadenosine (in 50 mM phosphate buffer (pH 7.9) at 37°C); 45 mM for chloride (in 50 mM phosphate buffer (pH 7.9) at 37°C); 150 mM for bromide (in 50 mM phosphate buffer (pH 7.9) at 37°C); 260 mM for Iodide (in 50 mM phosphate buffer (pH 7.9) at 37°C)
kcat: 0.005 s-1 for Iodide (in 50 mM phosphate buffer (pH 7.9) at 37°C); 0.013 s-1 for bromide (in 50 mM phosphate buffer (pH 7.9) at 37°C); 0.015 s-1 for S-adenosyl-L-methionine (in 50 mM phosphate buffer (pH 7.9) at 37°C); 0.015 s-1 for chloride (in 50 mM phosphate buffer (pH 7.9) at 37°C); 0.2 s-1 for L-methionine (in 50 mM phosphate buffer (pH 7.9) at 37°C); 0.2 s-1 for 5'-chloro-5'-deoxyadenosine (in 50 mM phosphate buffer (pH 7.9) at 37°C); 0.83 s-1 for 5'-deoxy-5'-iodoadenosine (in 50 mM phosphate buffer (pH 7.9) at 37°C)
kcat/KM: 0.0000192 mM-1 s-1 for Iodide (in 50 mM phosphate buffer (pH 7.9) at 37°C); 0.0000883 mM-1 s-1 for bromide (in 50 mM phosphate buffer (pH 7.9) at 37°C); 0.0003 mM-1 s-1 for chloride (in 50 mM phosphate buffer (pH 7.9) at 37°C); 0.077 mM-1 s-1 for L-methionine (in 50 mM phosphate buffer (pH 7.9) at 37°C); 15 mM-1 s-1 for S-adenosyl-L-methionine (in 50 mM phosphate buffer (pH 7.9) at 37°C); 181.1 mM-1 s-1 for 5'-deoxy-5'-iodoadenosine (in 50 mM phosphate buffer (pH 7.9) at 37°C); 1000 mM-1 s-1 for 5'-chloro-5'-deoxyadenosine (in 50 mM phosphate buffer (pH 7.9) at 37°C)
Function: physiological function (SalL functions in an orthogonal manner to biological chlorination reactions to initiate the biosynthesis of a new halogenated polyketide synthase building block)
Variants: G131S (the mutation leads to the complete loss of all SalL halogenase activities and the inability to crystallize SalL); W129F (the mutant shows 52% chlorinase activity, 76% brominase activity, and 3% iodidase activity compared to the wild type enzyme); Y70T (the mutation results in a two-orders-of-magnitude reduction of SalL activity, the mutant shows 0.07% chlorinase activity, 0.1% brominase activity, and 0.4% iodidase activity compared to the wild type enzyme); Y70T/G131S (the mutant shows 0.3% chlorinase activity, 0.5% brominase activity, and no iodidase activity compared to the wild type enzyme)
Subunits: homotrimer (3 * 30000, in solution as determined by sedimentation velocity studies)
Molecular weight: 30000 Da (3 * 30000, in solution as determined by sedimentation velocity studies)
Crystal structure: hanging drop vapor diffusion method, using 28% (w/v) PEG 3350, 0.3 M KCl, 2 mM dithiothreitol, 0.1 M MOPSO, pH 7.0
Cloning: expressed in Escherichia coli BL21(DE3) cells
Names used: chlorinase; SalL

Eustaquio, A.S.; McGlinchey, R.P.; Liu, Y.; Hazzard, C.; Beer, L.L.; Florova, G.; Alhamadsheh, M.M.; Lechner, A.; Kale, A.J.; Kobayashi, Y.; Reynolds, K.A.; Moore, B.S. Biosynthesis of the salinosporamide A polyketide synthase substrate chloroethylmalonyl-coenzyme A from S-adenosyl-L-methionine (2009), Proc. Natl. Acad. Sci. USA, 106, 12295-12300.
Organisms: Salinispora tropica
Substrates and products: S-adenosyl-L-methionine + chloride -> 5'-deoxy-5'-chloroadenosine + L-methionine
Names used: S-adenosyl-L-methionine-dependent chlorinase; SalL; SAM-dependent chlorinase

Chankhamjon, P.; Boettger-Schmidt, D.; Scherlach, K.; Urbansky, B.; Lackner, G.; Kalb, D.; Dahse, H.M.; Hoffmeister, D.; Hertweck, C. Biosynthesis of the halogenated mycotoxin aspirochlorine in koji mold involves a cryptic amino acid conversion (2014), Angew. Chem. Int. Ed. Engl., 53, 13409-13413.
Organisms: Aspergillus oryzae, Aspergillus oryzae RIB 40
Protein: gene aclH [Aspergillus oryzae, Aspergillus oryzae RIB 40]
Substrates and products: S-adenosyl-L-methionine + chloride -> 5'-deoxy-5'-chloroadenosine + L-methionine [Aspergillus oryzae, Aspergillus oryzae RIB 40]
Cofactors: flavin (dependent on) [Aspergillus oryzae]
Function: metabolism (the enzyme catalyzes chlorination, the last step in the aspirochlorine pathway, modeling of the aspirochlorine biosynthesis involving an unusual Phe to Gly conversion, overview) [Aspergillus oryzae]; physiological function (key role of AclH as a chlorinase in the aspirochlorine biosynthesis. Aspirochlorine, or antibiotic A30641, is an epidithiodiketopiperazine toxin distinctive antifungal properties due to selective inhibition of protein biosynthesis produced from Aspergillus oryzae) [Aspergillus oryzae]
Variants: construction of an aclH deletion mutant of Aspergillus oryzae RIB40 strain, that is inactive with 3-chloro-L-tyrosine and 3-chloro-DL-phenylalanine. The DaclH mutant culture accumulates dechloroaspirochlorine. Complementation by ectopic integration of aclH in the DaclH mutant restores aspirochlorine production [Aspergillus oryzae]
Cloning: gene aclH, DNA and amino acid sequence determination and analysis, sequence comparison and phylogenetic analysis [Aspergillus oryzae]
Names used: AclH [Aspergillus oryzae]; chlorinase [Aspergillus oryzae]

O'Hagan, D.; Deng, H. Enzymatic fluorination and biotechnological developments of the fluorinase (2015), Chem. Rev., 115, 634-649.
Organisms: Salinispora tropica
Protein: a marine organism, gene salL
Natural substrates and products: S-adenosyl-L-methionine + chloride <=> 5'-deoxy-5'-chloroadenosine + L-methionine
Substrates and products: chlorinase does not accept fluoride ion as a substrate
Function: metabolism (the enzyme is responsible for salinosporamide-A biosynthesis)
Variants: gene replacement of gene salL from Salinispora tropica by gene flA, EC 2.5.1.63, encoding fluorinase from Streptomaces cattleya, the recombinant fluorinase is functional in Salinispora tropica
Cloning: gene salL, the gene is located in the middle of this salinosporamide A cluster
Names used: chlorinase

Sun, H.; Zhao, H.; Ang, E. A coupled chlorinase-fluorinase system with a high efficiency of trans-halogenation and a shared substrate tolerance (2018), Chem. Commun. (Camb.), 54, 9458-9461 .
Organisms: Streptomyces albulus, Umezawaea tangerina, Umezawaea tangerina NRRL B-24463, uncultured bacterium
Natural substrates and products: 5-deoxy-5-chloroadenosine + L-methionine <=> S-adenosyl-L-methionine + chloride (most efficient reaction) [uncultured bacterium]; S-adenosyl-L-methionine + chloride <=> 5-deoxy-5-chloroadenosine + L-methionine [uncultured bacterium]
Substrates and products: 2'-deoxy-2-ethynyladenosyl-L-methionine + fluoride <=> 2'-deoxy-2-ethynyl-5'-fluoroadenosine + L-methionine [Streptomyces albulus, Umezawaea tangerina, Umezawaea tangerina NRRL B-24463]; 5-deoxy-5'-chloroadenosine + L-methionine <=> S-adenosyl-L-methionine + chloride [Streptomyces albulus, Umezawaea tangerina, Umezawaea tangerina NRRL B-24463]; S-adenosyl-L-methionine + chloride <=> 5-deoxy-5'-chloroadenosine + L-methionine [Streptomyces albulus, Umezawaea tangerina, Umezawaea tangerina NRRL B-24463]
KM: 0.00248 mM for S-adenosyl-L-methionine (isoform ClA2, at pH 7.8 and 37°C) [uncultured bacterium]; 0.0025 mM for S-adenosyl-L-methionine (pH not specified in the publication, temperature not specified in the publication) [Umezawaea tangerina]; 0.00945 mM for 5-deoxy-5-chloroadenosine (isoform ClA2, at pH 7.8 and 37°C) [uncultured bacterium]; 0.0095 mM for 5-deoxy-5'-chloroadenosine (pH not specified in the publication, temperature not specified in the publication) [Umezawaea tangerina]; 0.01398 mM for 5-deoxy-5-chloroadenosine (isoform ClA1, at pH 7.8 and 37°C) [uncultured bacterium]; 0.014 mM for 5-deoxy-5'-chloroadenosine (pH not specified in the publication, temperature not specified in the publication) [Streptomyces albulus]; 0.01569 mM for S-adenosyl-L-methionine (isoform ClA1, at pH 7.8 and 37°C) [uncultured bacterium]; 0.0157 mM for S-adenosyl-L-methionine (pH not specified in the publication, temperature not specified in the publication) [Streptomyces albulus]
kcat: 0.011 s-1 for S-adenosyl-L-methionine (pH not specified in the publication, temperature not specified in the publication) [Umezawaea tangerina]; 0.011 s-1 for S-adenosyl-L-methionine (isoform ClA2, at pH 7.8 and 37°C) [uncultured bacterium]; 0.078 s-1 for S-adenosyl-L-methionine (pH not specified in the publication, temperature not specified in the publication) [Streptomyces albulus]; 0.078 s-1 for S-adenosyl-L-methionine (isoform ClA1, at pH 7.8 and 37°C) [uncultured bacterium]; 0.208 s-1 for 5-deoxy-5'-chloroadenosine (pH not specified in the publication, temperature not specified in the publication) [Streptomyces albulus]; 0.208 s-1 for 5-deoxy-5-chloroadenosine (isoform ClA1, at pH 7.8 and 37°C) [uncultured bacterium]; 0.248 s-1 for 5-deoxy-5'-chloroadenosine (pH not specified in the publication, temperature not specified in the publication) [Umezawaea tangerina]; 0.249 s-1 for 5-deoxy-5-chloroadenosine (isoform ClA2, at pH 7.8 and 37°C) [uncultured bacterium]
kcat/KM: 4.5 mM-1 s-1 for S-adenosyl-L-methionine (isoform ClA2, at pH 7.8 and 37°C) [uncultured bacterium]; 4.502 mM-1 s-1 for S-adenosyl-L-methionine (pH not specified in the publication, temperature not specified in the publication) [Umezawaea tangerina]; 4.968 mM-1 s-1 for S-adenosyl-L-methionine (pH not specified in the publication, temperature not specified in the publication) [Streptomyces albulus]; 4.97 mM-1 s-1 for S-adenosyl-L-methionine (isoform ClA1, at pH 7.8 and 37°C) [uncultured bacterium]; 14.89 mM-1 s-1 for 5-deoxy-5'-chloroadenosine (pH not specified in the publication, temperature not specified in the publication) [Streptomyces albulus]; 14.89 mM-1 s-1 for 5-deoxy-5-chloroadenosine (isoform ClA1, at pH 7.8 and 37°C) [uncultured bacterium]; 26.29 mM-1 s-1 for 5-deoxy-5'-chloroadenosine (pH not specified in the publication, temperature not specified in the publication) [Umezawaea tangerina]; 26.29 mM-1 s-1 for 5-deoxy-5-chloroadenosine (isoform ClA2, at pH 7.8 and 37°C) [uncultured bacterium]
Subunits: x * about 30000-35000, SDS-PAGE [uncultured bacterium]
Cloning: expressed in Escherichia coli BL21(DE3) cells [uncultured bacterium]
Purification: TALON metal affinity resin column chromatography [uncultured bacterium]
Application: synthesis (deveopment of a coupled chlorinase-fluorinase system for rapid transhalogenation. The chlorinase shares a substrate tolerance with the fluorinase, enabling these two enzymes to cooperatively produce 5'-fluorodeoxy-2-ethynyladenosine in up to 91.6% yield in 1 h) [Streptomyces albulus, Umezawaea tangerina]
Names used: Cla1 [uncultured bacterium, Streptomyces albulus]; ClA2 [uncultured bacterium, Umezawaea tangerina]; SAM-dependent chlorinase [uncultured bacterium]

Thapa, H.R.; Lail, A.J.; Garg, N.; Agarwal, V. Chemoenzymatic synthesis of starting materials and characterization of halogenases requiring acyl carrier protein-tethered substrates (2018), Methods Enzymol., 604, 333-366 .
Organisms: Salinispora tropica
Natural substrates and products: 5-deoxy-5-chloroadenosine + L-methionine <=> S-adenosyl-L-methionine + chloride; S-adenosyl-L-methionine + chloride <=> 5-deoxy-5-chloroadenosine + L-methionine
Substrates and products: 5-deoxy-5-chloroadenosine + S-(2-amino-2-carboxylethyl)-L-homocysteine -> ?; 5-deoxy-5-chloroadenosine + S-(2-amino-2-oxoethyl)-L-homocysteine -> ?; 5-deoxy-5-chloroadenosine + S-allyl-L-homocysteine -> ?; 5-deoxy-5-chloroadenosine + S-benzyl-L-homocysteine -> ?; 5-deoxy-5-chloroadenosine + S-butyl-L-homocysteine -> ?; 5-deoxy-5-chloroadenosine + S-ethyl-L-homocysteine -> ?; 5-deoxy-5-chloroadenosine + S-phenylethyl-L-homocysteine -> ?; 5-deoxy-5-chloroadenosine + S-propargyl-L-homocysteine -> ?; 5-deoxy-5-chloroadenosine + S-propyl-L-homocysteine -> ?
Cofactors: S-adenosyl-L-methionine
Cloning: expressed in Escherichia coli BL21(DE3) cells
Purification: Ni2+-NTA resin column chromatography
Names used: SalL